3-adenin-9-yl-2-hydroxypropanoic acid isobutyl ester
Homo sapiens, Comparative Toxicogenomics Database, MeSH C048336

3-adenin-9-yl-2-hydroxypropanoic acid isobutyl ester results in increased expression of mRNA:
- MYC (PMID 18045574)

3-adenin-9-yl-2-hydroxypropanoic acid isobutyl ester affects the expression of mRNA:
- TERT (PMID 18045574)
